Relations of Homo sapiens TMLHE in PathBank, through Pathway Commons
These relations were computed from reaction records, so a cited paper may support only one of the underlying steps.

TMLHE catalyses a step that follows the step catalysed by AADAT; ABAT [PMID 11431483]; GLUD1.
TMLHE catalyses a step that precedes the step catalysed by OXCT1.